Pathway figure: Role model of intracellular HYOU1 in tumor development
Paper: Biological Function of HYOU1 in Tumors and Other Diseases. Shan Rao, et al. Onco Targets Ther. 2021;14:1727-1735. PMC7943547, F1
Possible Homo sapiens genes, matched automatically to the figure's text: HYOU1, EIF2A, ATF4, ATF6

Caption: The role model of intracellular HYOU1 in tumor development. The endoplasmic reticulum stress response up-regulates the expression of HYOU1 through the PERK-eIF2α-ATF4 pathway and the active form of the p50-ATF6 pathway, and inhibit the expression of CHOP and reduce apoptosis. HYOU1 promotes tumor angiogenesis by promoting VEGF secretion. HYOU1 promotes cell proliferation, invasion and migration by up-regulating the expression of p-PI3K and p-Akt. HYOU1 reduces apoptosis by down-regulating the expression of IFN-α and IFN-β.
